SNAP23 (Homo sapiens): relations recorded in PhosphoSitePlus

SNAP23 has its phosphorylation controlled by IKBKB [PMID 12930825, 18692471, 21762455, 23613522, 24319447, 25083866 and 5 more]; PKM [PMID 12930825, 28067230, 29352103, 29771640, 32949647, 33213278].